Receptor: Mmp9
Organism: Mus musculus
Protein name: Matrix metalloproteinase-9

Ligands in cell-cell communication lists:
- Cxcl5 (C-X-C motif chemokine 5): listed by Ding 2016